Reaction: (E)-hex-2-en-1-ol (MNXM1107750) + NADP(+) (MNXM5) = 2-hexenal (MNXM1369479) + H(+) (MNXM1) + NADPH (MNXM738702)
Mass and charge balanced.
Compounds:
- (E)-hex-2-en-1-ol (MNXM1107750; chebi:141205), C6H12O, charge 0, SMILES CCC/C=C/CO
- NADP(+) (MNXM5; chebi:58349), C21H25N7O17P3, charge -3, SMILES NC(=O)C1=CC=C[N+]([C@@H]2O[C@H](COP(=O)([O-])OP(=O)([O-])OC[C@H]3O[C@@H](N4C=NC5=C4N=CN=C5N)[C@H](OP(=O)([O-])[O-])[C@@H]3O)[C@@H](O)[C@H]2O)=C1
- 2-hexenal (MNXM1369479; chebi:19591), C6H10O, charge 0, SMILES CCCC=CC=O
- H(+) (MNXM1; mnx:PROTON), H, charge 1, SMILES [H+]
- NADPH (MNXM738702; chebi:57783), C21H26N7O17P3, charge -4, SMILES NC(=O)C1=CN([C@@H]2O[C@H](COP(=O)([O-])OP(=O)([O-])OC[C@H]3O[C@@H](N4C=NC5=C4N=CN=C5N)[C@H](OP(=O)([O-])[O-])[C@@H]3O)[C@@H](O)[C@H]2O)C=CC1

The same reaction in each source database:
- SABIO-RK: NADP+ + trans-2-Hexenol = H+ + NADPH + trans-2-Hexenal

Names: alcohol dehydrogenase (NADP(+))
EC numbers: 1.1.1; 1.1.1.2 (alcohol dehydrogenase (NADP(+)))
Source identifiers: SABIO-RK 10103
MetaNetX MNXR196664
